References for The Nodal Modulator (NOMO) Family (TC 8.A.146)
============================================================

McGilvray, P.T., S.A. Anghel, A. Sundaram, F. Zhong, M.J. Trnka, J.R. Fuller, H. Hu, A.L. Burlingame, and R.J. Keenan. (2020). An ER translocon for multi-pass membrane protein biogenesis. Elife 9:.